Candidate Homo sapiens genes, from OCR of the figure and alias matching: ATR, ATM, MDM2, BAX, MYC, AKT2
Candidate Mus musculus genes, from OCR of the figure and alias matching: Atr, Atm, Mdm2, Bax, Myc, Akt2

Caption: Targets of Twist proteins in the DNA damage response pathway. In healthy conditions, DNA damage triggers the activation of ataxia telangiectasia mutated (ATM) and ATR kinases that usually results in activation of p53, of its transcriptional targets cyclin-dependent kinase inhibitor p21 (CIP/WAF1, CDKN1A) and/or Bax, and ultimately leads to senescence or apoptosis. DNA damage can also induce the cyclin-dependent kinase inhibitor p16 (INK4A) and the tumor suppressor retinoblastoma (Rb) that will further stabilize senescence cell cycle arrest. p14ARF might also come into play during the DNA damage response and is additionally induced by cellular stresses such as oncogene signaling and replication stress. p14ARF is an upstream regulator of p53 that acts through repression of p53-inhibitor MDM2. Myc transcription factor family members promote cell growth and proliferation, but might at the same time induce p53-dependent (through p14ARF) and -independent apoptosis. In cancer cells where Twist1 or Twist2 expression is increased, they neutralize senescence and cell death through inhibition of both p53 and Rb tumor-suppressor pathways. Twist1–2 repress senescence through binding to E-boxes in the regulatory region of p21 and p16. They might also inhibit the expression of p14ARF. Furthermore, Twist1 is able to block the Myc-induced apoptotic response through modulation of the p14ARF–MDM2–p53 pathway. Conversely, they increase cellular proliferation and trigger resistance to chemotherapy through the upregulation of AKT2 and YB-1 and the activation of the antiapoptotic NF-κB response.
Paper: The emerging role of Twist proteins in hematopoietic cells and hematological malignancies. N Merindol, et al. Blood Cancer J. 2014 Apr;4(4):e206. PMC4003416, F2
Pathway figure: Targets of Twist proteins in the DNA damage response pathway
